# dihydropyrimidine dehydrogenase (NAD+)
EC 1.3.1.1
Class: Oxidoreductases > Acting on the CH-CH group of donors > With NAD+ or NADP+ as acceptor
Systematic name: 5,6-dihydropyrimidine:NAD+ oxidoreductase
Also called: dihydropyrimidine dehydrogenase; dihydrothymine dehydrogenase; pyrimidine reductase; thymine reductase; uracil reductase; dihydrouracil dehydrogenase (NAD+)

## Reaction
(1) 5,6-dihydrouracil + NAD+ = uracil + NADH + H+
(2) 5,6-dihydrothymine + NAD+ = thymine + NADH + H+

## Reactions in KEGG
5,6-Dihydrouracil + NAD+ <=> Uracil + NADH + H+ (R00977)
5,6-Dihydrothymine + NAD+ <=> Thymine + NADH + H+ (R01414)
(R)-5,6-Dihydrothymine + NAD+ <=> Thymine + NADH + H+ (R11026)

## Substrates
5,6-dihydrouracil; NAD+; 5,6-dihydrothymine

## Products
uracil; NADH; H+; thymine

## Pathways
Pyrimidine metabolism (map00240)
beta-Alanine metabolism (map00410)
Pantothenate and CoA biosynthesis (map00770)
Metabolic pathways (map01100)

## Comment
An iron-sulfur flavoenzyme. The enzyme was originally discovered in the uracil-fermenting bacterium, Clostridium uracilicum, which utilizes uracil and thymine as nitrogen and carbon sources for growth [1]. Since then the enzyme was found in additional organisms including Alcaligenes eutrophus [2], Pseudomonas strains [3,4] and Escherichia coli [5,6].

## Orthologs
dihydropyrimidine dehydrogenase (NAD+) subunit PreT (preT, K17722): E. coli preT
dihydropyrimidine dehydrogenase (NAD+) subunit PreA (preA, K17723): E. coli preA

## History
EC 1.3.1.1 created 1961, modified 2011

## References
CAMPBELL LL Jr. Reductive degradation of pyrimidines. III. Purification and properties of dihydrouracil dehydrogenase. J Biol Chem 227:693-700 (1957) PMID:13462991
Schmitt U et al. Purification and characterization of dihydropyrimidine dehydrogenase from Alcaligenes eutrophus. Arch Biochem Biophys 332:175-82 (1996) PMID:8806723
Kim S and West TP. Pyrimidine catabolism in Pseudomonas aeruginosa. FEMS Microbiol Lett 61:175-9 (1991) PMID:1903745
West TP. Pyrimidine base catabolism in Pseudomonas putida biotype B. Antonie Van Leeuwenhoek 80:163-7 (2001) PMID:11759049
West TP. Isolation and characterization of an Escherichia coli B mutant strain defective in uracil catabolism. Can J Microbiol 44:1106-9 (1998) PMID:10030006
Hidese R et al. Escherichia coli dihydropyrimidine dehydrogenase is a novel NAD-dependent heterotetramer essential for the production of 5,6-dihydrouracil. J Bacteriol 193:989-93 (2011) PMID:21169495
